Recon 2: Inositol phosphate metabolism
Organism: Homo sapiens
64 reactions and 60 genes.

1. inositol-1,3,4,6-tetrakisphosphate 5-kinase, nucleus, EC 2.7.1.140
   ATP + myo-inositol 1,3,4,6-tetrakisphosphate(8-) → H+ + ADP + myo-inositol 1,3,4,5,6-pentakisphosphate(10-)  (nucleus)
   Genes: IPMK
   Evidence: PMID 12027805, 12223481, 2906139

2. myo-Inositol-1-phosphate synthase, EC 5.5.1.4
   D-Glucose 6-phosphate → 1D-myo-inositol 1-phosphate(2-)  (cytosol)
   Genes: ISYNA1
   Evidence: PMID 12941308

3. myo-inositol 1-phosphatase, EC 3.1.3.25
   H2O + 1D-myo-inositol 1-phosphate(2-) → phosphate + myo-inositol  (cytosol)
   Genes: (IMPA1) or (IMPA2) or (MTMR1) or (MTMR2)
   Evidence: PMID 1377913, 2906139, 9322233

4. inositol oxygenase, EC 1.13.99.1
   O2 + myo-inositol → H2O + H+ + D-glucuronate  (cytosol)
   Genes: MIOX
   Evidence: PMID 15504367

5. inositol-3,4,5,6-tetrakisphosphate 1-kinase, EC 2.7.1.134
   ATP + 1D-myo-inositol 3,4,5,6-tetrakisphosphate(8-) → ADP + H+ + myo-inositol 1,3,4,5,6-pentakisphosphate(10-)  (cytosol)
   Evidence: PMID 2906139

6. inositol-1,3,4,5,6-pentakisphosphate 2-kinase
   ATP + myo-inositol 1,3,4,5,6-pentakisphosphate(10-) → ADP + H+ + myo-inositol hexakisphosphate(12-)  (cytosol)
   Evidence: PMID 2906139
   Note: EC 2.7.1.- NCD

7. phosphatidylinositol 4-phosphate 3-kinase, endoplasmic reticulum, EC 2.7.1.68
   ATP + 1-phosphatidyl-1D-myo-inositol 4-phosphate(3-) → ADP + H+ + 1-phosphatidyl-1D-myo-inositol 3,4-bisphosphate(5-)  (endoplasmic reticulum)
   Genes: PIK3C2B
   Evidence: PMID 9830063
   Note: NCD Notice that contrary to some standards in texts, KEGG, etc, the Rtotal group accounts for the whole fatty acyl CoA (so the CHO only accounts for the core backbone), manner in which Rtotal was produced accounts for O and H balances. Formation of the Rtotal group (rxn flux)accounted for mass balance for CoA NJ changed EC from 2.7.1.149 (pail5p) to 2.7.1.68 (pail4p) - NCD

8. phosphatidylinositol-5-phosphate 3-kinase, endoplasmic reticulum
   ATP + 1-phosphatidyl-1D-myo-inositol 5-phosphate(3-) → ADP + H+ + 1-phosphatidyl-1D-myo-inositol 3,5-bisphosphate(5-)  (endoplasmic reticulum)
   Genes: PIK3C2B
   Evidence: PMID 10358929

9. phosphatidylinositol 3-kinase, endoplasmic reticulum, EC 2.7.1.137
   ATP + 1-phosphatidyl-1D-myo-inositol(1-) → ADP + H+ + 1-phosphatidyl-1D-myo-inositol 3-phosphate(3-)  (endoplasmic reticulum)
   Genes: PIK3C2B
   Evidence: PMID 9830063

10. 5-diphosphoinositol-1,2,3,4,6-pentakisphosphate diphosphohydrolase, EC 3.6.1.52
   H2O + 5-Diphosphoinositol pentakisphosphate → H+ + phosphate + myo-inositol hexakisphosphate(12-)  (cytosol)
   Genes: (IP6K3) or (IP6K1) or (IP6K1)
   Evidence: PMID 11502751

11. 5-diphosphoinositol-1,2,3,4,6-pentakisphosphate diphosphohydrolase, nuclear, EC 3.6.1.52
   H2O + 5-Diphosphoinositol pentakisphosphate → H+ + myo-inositol hexakisphosphate(12-) + phosphate  (nucleus)
   Genes: (IP6K2) or (IP6K1) or (IP6K2) or (IP6K2) or (IP6K1) or (IP6K2) or (IP6K3) or (IP6K2) or (IP6K2)
   Evidence: PMID 11502751

12. diphosphoinositol-1,3,4,6-tetrakisphosphate diphosphohydrolase
   H2O + Diphosphoinositol tetrakisphosphate → H+ + phosphate + myo-inositol 1,3,4,5,6-pentakisphosphate(10-)  (cytosol)
   Genes: (IP6K3) or (IP6K1) or (IP6K1)
   Evidence: PMID 11502751

13. diphosphoinositol-1,3,4,6-tetrakisphosphate diphosphohydrolase, nucleus
   H2O + Diphosphoinositol tetrakisphosphate → H+ + myo-inositol 1,3,4,5,6-pentakisphosphate(10-) + phosphate  (nucleus)
   Genes: (IP6K3) or (IP6K2) or (IP6K1) or (IP6K2) or (IP6K2) or (IP6K1) or (IP6K2) or (IP6K2) or (IP6K2)
   Evidence: PMID 11502751

14. inositol-1,3,4,5-triphosphate 6-kinase, nucleus
   ATP + 1D-myo-inositol 1,3,4,5-tetrakisphosphate(8-) → H+ + ADP + myo-inositol 1,3,4,5,6-pentakisphosphate(10-)  (nucleus)
   Genes: IPMK
   Evidence: PMID 12027805, 12223481, 2906139

15. inositol-1,3,4,5-trisphosphate 5-phosphatase, EC 3.1.3.56
   H2O + 1D-myo-inositol 1,3,4,5-tetrakisphosphate(8-) → phosphate + 1D-myo-inositol 1,3,4-trisphosphate(6-)  (cytosol)
   Genes: (INPP5D) or (SYNJ1) or (INPPL1) or (INPP5J) or (SYNJ1) or (INPP5J) or (INPP5B) or (INPP5E) or (INPP5A)
   Evidence: PMID 10593988, 10764818, 15261714, 2906139, 7721860, 8006039, 8013665, 8530088, 8769125, 9428629, 9824312

16. inositol-1,3,4-trisphosphate 4-phosphatase, EC 3.1.3.66
   H2O + 1D-myo-inositol 1,3,4-trisphosphate(6-) → phosphate + 1D-myo-Inositol 1,3-bisphosphate  (cytosol)
   Evidence: PMID 2906139

17. inositol-1,3-bisphosphate 3-phosphatase, EC 3.1.3.64
   H2O + 1D-myo-Inositol 1,3-bisphosphate → phosphate + 1D-myo-inositol 1-phosphate(2-)  (cytosol)
   Evidence: PMID 2906139

18. inositol-1,3,4-trisphosphate 6-kinase, EC 2.7.1.134
   ATP + 1D-myo-inositol 1,3,4-trisphosphate(6-) → ADP + H+ + myo-inositol 1,3,4,6-tetrakisphosphate(8-)  (cytosol)
   Evidence: PMID 2906139

19. inositol-1,3,4-trisphosphate 1-phosphatase, EC 3.1.3.61
   H2O + 1D-myo-inositol 1,3,4-trisphosphate(6-) → phosphate + 1D-myo-Inositol 3,4-bisphosphate  (cytosol)
   Genes: INPP1
   Evidence: PMID 2906139, 8390685

20. inositol-3,4-bisphosphate 4-phosphatase, EC 3.1.3.66
   H2O + 1D-myo-Inositol 3,4-bisphosphate → phosphate + 1D-myo-inositol 3-phosphate(2-)  (cytosol)
   Genes: (INPP4A) or (INPP4A) or (INPP4B)
   Evidence: PMID 2906139, 7608176, 9295334

21. myo-inositol 3-phosphatase, EC 3.1.3.25
   H2O + 1D-myo-inositol 3-phosphate(2-) → phosphate + myo-inositol  (cytosol)
   Genes: (IMPA1) or (IMPA2)
   Evidence: PMID 1377913, 2906139, 9322233

22. inositol-1,4,5,6- tetrakisphosphate 3-kinase, nucleus, EC 2.7.1.151
   ATP + 1D-myo-inositol 1,4,5,6-tetrakisphosphate(8-) → H+ + ADP + myo-inositol 1,3,4,5,6-pentakisphosphate(10-)  (nucleus)
   Genes: IPMK
   Evidence: PMID 12027805, 12223481, 2906139

23. inositol-1,4,5-triphosphate 6-kinase, nucleus, EC 2.7.1.151
   ATP + 1D-myo-inositol 1,4,5-trisphosphate(6-) → H+ + ADP + 1D-myo-inositol 1,4,5,6-tetrakisphosphate(8-)  (nucleus)
   Genes: IPMK
   Evidence: PMID 12027805, 12223481, 2906139

24. inositol-1,4,5-trisphosphate 3-kinase, EC 2.7.1.127
   ATP + 1D-myo-inositol 1,4,5-trisphosphate(6-) → ADP + H+ + 1D-myo-inositol 1,3,4,5-tetrakisphosphate(8-)  (cytosol)
   Genes: (ITPKA) or (ITPKC) or (ITPKB)
   Evidence: PMID 11085927, 1654894, 2906139

25. inositol-1,4,5-trisphosphate 3-kinase, nucleus, EC 2.7.1.127
   ATP + 1D-myo-inositol 1,4,5-trisphosphate(6-) → H+ + ADP + 1D-myo-inositol 1,3,4,5-tetrakisphosphate(8-)  (nucleus)
   Genes: IPMK
   Evidence: PMID 12027805, 12223481, 2906139

26. inositol-1,4,5-trisphosphate 5-phosphatase, EC 3.1.3.56
   H2O + 1D-myo-inositol 1,4,5-trisphosphate(6-) → phosphate + (1R,2R,3R,4R,5R,6S)-2,3,5,6-tetrahydroxy-4-(phosphonatooxy)cyclohexyl phosphate  (cytosol)
   Genes: (INPP5D) or (SYNJ1) or (INPPL1) or (INPP5J) or (SYNJ1) or (INPP5J) or (INPP5B) or (INPP5E) or (INPP5A)
   Evidence: PMID 10593988, 10764818, 15261714, 2906139, 7721860, 8006039, 8013665, 8530088, 8769125, 9428629, 9824312

27. inositol-1,4-bisphosphate 4-phosphatase
   H2O + (1R,2R,3R,4R,5R,6S)-2,3,5,6-tetrahydroxy-4-(phosphonatooxy)cyclohexyl phosphate → phosphate + 1D-myo-inositol 1-phosphate(2-)  (cytosol)
   Evidence: PMID 2906139

28. inositol-1,4-bisphosphate 1-phosphatase, EC 3.1.3.61
   H2O + (1R,2R,3R,4R,5R,6S)-2,3,5,6-tetrahydroxy-4-(phosphonatooxy)cyclohexyl phosphate → phosphate + 1D-myo-inositol 4-phosphate(2-)  (cytosol)
   Genes: INPP1
   Evidence: PMID 2906139, 8390685

29. myo-inositol 4-phosphatase, EC 3.1.3.25
   H2O + 1D-myo-inositol 4-phosphate(2-) → phosphate + myo-inositol  (cytosol)
   Genes: (IMPA1) or (IMPA2)
   Evidence: PMID 1377913, 2906139, 9322233

30. phosphatidylinositol-3,4,5-trisphosphate 3-phosphatase, EC 3.1.3.67
   H2O + 1-phosphatidyl-1D-myo-inositol 3,4,5-trisphosphate(7-) → phosphate + phosphatidylinositol 4,5-bisphosphate  (cytosol)
   Genes: PTEN
   Evidence: PMID 11463863

31. phosphatidylinositol 4,5-bisphosphate 3-kinase, EC 2.7.1.153
   ATP + phosphatidylinositol 4,5-bisphosphate → ADP + H+ + 1-phosphatidyl-1D-myo-inositol 3,4,5-trisphosphate(7-)  (cytosol)
   Genes: (PIK3CB and PIK3R1) or (PIK3CD and PIK3R3) or (PIK3R2 and PIK3CA) or (PIK3CD and PIK3R1) or (PIK3CD and PIK3R1) or (PIK3CB and PIK3R1) or (PIK3R2 and PIK3CB) or (PIK3R1 and PIK3CA) or (HCST and PIK3CG) or (PIK3R5 and PIK3CG) or (PIK3R1 and PIK3CD) or (PIK3CA and PIK3R1) or (PIK3CA and PIK3R3) or (PIK3CA and PIK3R1) or (PIK3CB and PIK3R3) or (PIK3CD and PIK3R2) or (PIK3R1 and PIK3CB)
   Evidence: PMID 12507995, 15780590, 2174051, 7624799, 7713498, 8246984, 9113989

32. phosphatidylinositol-3,4,5-trisphosphate 5-phosphatase
   H2O + 1-phosphatidyl-1D-myo-inositol 3,4,5-trisphosphate(7-) → phosphate + 1-phosphatidyl-1D-myo-inositol 3,4-bisphosphate(5-)  (cytosol)
   Genes: (INPP5B) or (INPP5J) or (INPP5D) or (INPPL1) or (SYNJ2) or (INPP5E) or (SYNJ1) or (INPP5J) or (SYNJ1) or (INPP5A)
   Evidence: PMID 10358929

33. phosphatidylinositol 3,4-bisphosphate 5-kinase
   ATP + 1-phosphatidyl-1D-myo-inositol 3,4-bisphosphate(5-) → ADP + H+ + 1-phosphatidyl-1D-myo-inositol 3,4,5-trisphosphate(7-)  (cytosol)
   Genes: (PIP5K1A) or (PIP5K1C) or (PIP5K1B)
   Evidence: PMID 10358929, 1850246, 1851250, 2174884, 8042983

34. phosphatidylinositol-4,5-bisphosphate 4-phosphatase
   H2O + phosphatidylinositol 4,5-bisphosphate → phosphate + 1-phosphatidyl-1D-myo-inositol 5-phosphate(3-)  (cytosol)
   Evidence: PMID 10358929

35. phosphatidylinositol-5-phosphate 3-kinase
   ATP + 1-phosphatidyl-1D-myo-inositol 5-phosphate(3-) → ADP + H+ + 1-phosphatidyl-1D-myo-inositol 3,5-bisphosphate(5-)  (cytosol)
   Genes: (PIK3R1 and PIK3CB) or (PIK3R5 and PIK3CG) or (PIK3R1 and PIK3CA) or (PIK3CD and PIK3R1) or (PIK3C2B) or (PIK3C2A) or (PIK3CD and PIK3R2) or (PIK3R1 and PIK3CD) or (PIK3R2 and PIK3CB) or (PIK3CA and PIK3R1) or (PIK3C2G) or (PIK3CA and PIK3R3) or (PIK3CB and PIK3R1) or (HCST and PIK3CG) or (PIK3CB and PIK3R3) or (PIK3CD and PIK3R1) or (PIK3R2 and PIK3CA) or (PIK3C3) or (PIK3CD and PIK3R3) or (PIK3CB and PIK3R1) or (PIK3CA and PIK3R1)
   Evidence: PMID 10358929

36. phosphatidylinositol-5-phosphate 4-kinase, EC 2.7.1.149
   ATP + 1-phosphatidyl-1D-myo-inositol 5-phosphate(3-) → ADP + H+ + phosphatidylinositol 4,5-bisphosphate  (cytosol)
   Genes: (PI4KA) or (PI4K2A) or (PI4KB)
   Evidence: PMID 10358929, 9211928, 9367159

37. phosphatidylinositol-4,5-bisphosphate 5-phosphatase, EC 3.1.3.36
   H2O + phosphatidylinositol 4,5-bisphosphate → phosphate + 1-phosphatidyl-1D-myo-inositol 4-phosphate(3-)  (cytosol)
   Genes: (SYNJ1) or (INPP5E) or (OCRL) or (SYNJ2) or (SYNJ1) or (OCRL) or (INPP5B)
   Evidence: PMID 10764818, 12915445, 7721860, 7761412

38. phosphatidylinositol 4-phosphate 3-kinase, EC 2.7.1.68
   ATP + 1-phosphatidyl-1D-myo-inositol 4-phosphate(3-) → ADP + H+ + 1-phosphatidyl-1D-myo-inositol 3,4-bisphosphate(5-)  (cytosol)
   Genes: (PIK3CB and PIK3R1) or (PIK3R2 and PIK3CA) or (PIK3CD and PIK3R2) or (PIK3C2B) or (PIK3C2A) or (PIK3CD and PIK3R3) or (PIK3CD and PIK3R1) or (PIK3CB and PIK3R3) or (PIK3R1 and PIK3CA) or (PIK3C2G) or (PIK3CB and PIK3R1) or (PIK3R2 and PIK3CB) or (PIK3R5 and PIK3CG) or (PIK3CD and PIK3R1) or (PIK3R1 and PIK3CD) or (PIK3CA and PIK3R3) or (PIK3CA and PIK3R1) or (HCST and PIK3CG) or (PIK3R1 and PIK3CB) or (PIK3CA and PIK3R1)
   Evidence: PMID 7624799, 7713498, 8246984, 9113989, 9337861, 9830063, 9878262
   Note: NCD Notice that contrary to some standards in texts, KEGG, etc, the Rtotal group accounts for the whole fatty acyl CoA (so the CHO only accounts for the core backbone), manner in which Rtotal was produced accounts for O and H balances. Formation of the Rtotal group (rxn flux)accounted for mass balance for CoA NJ changed EC from 2.7.1.149 (pail5p) to 2.7.1.68 (pail4p) - NCD

39. phosphatidylinositol 4-phosphate phospholipase C
   H2O + 1-phosphatidyl-1D-myo-inositol 4-phosphate(3-) → H+ + diglyceride + (1R,2R,3R,4R,5R,6S)-2,3,5,6-tetrahydroxy-4-(phosphonatooxy)cyclohexyl phosphate  (cytosol)
   Genes: (PLCB1) or (PLCE1) or (PLCH2) or (PLCD3) or (PLCZ1) or (PLCH1) or (PLCL1) or (PLCB3) or (PLCD1) or (PLCXD2) or (PLCB4) or (PLCB1) or (PLCG1) or (PLCG1) or (PLCG2) or (PLCB2) or (PLCB4) or (PLCD4)
   Evidence: PMID 10702670, 10702683, 10760467, 11022047, 11022048, 11118617, 12117804, 12213492, 12416999, 13333955, 15140260, 1644792, 2167438, 7607669, 7612006, 7633416, 7789993, 7835906, 7849701, 7890667, 8530101, 9345909

40. phosphatidylinositol-4-phosphate 4-phosphatase
   H2O + 1-phosphatidyl-1D-myo-inositol 4-phosphate(3-) → phosphate + 1-phosphatidyl-1D-myo-inositol(1-)  (cytosol)
   Evidence: PMID 2425833

41. phosphatidylinositol 3-kinase, EC 2.7.1.137
   ATP + 1-phosphatidyl-1D-myo-inositol(1-) → ADP + H+ + 1-phosphatidyl-1D-myo-inositol 3-phosphate(3-)  (cytosol)
   Genes: (PIK3R1 and PIK3CB) or (PIK3R5 and PIK3CG) or (PIK3CA and PIK3R1) or (PIK3CD and PIK3R1) or (PIK3C2B) or (PIK3C2A) or (PIK3CD and PIK3R2) or (PIK3R1 and PIK3CD) or (PIK3R2 and PIK3CB) or (PIK3CA and PIK3R1) or (PIK3C2G) or (PIK3CA and PIK3R3) or (PIK3CB and PIK3R1) or (HCST and PIK3CG) or (PIK3CB and PIK3R3) or (PIK3CD and PIK3R1) or (PIK3R2 and PIK3CA) or (PIK3C3) or (PIK3CD and PIK3R3) or (PIK3CB and PIK3R1) or (PIK3R1 and PIK3CA)
   Evidence: PMID 7624799, 7628435, 7713498, 8246984, 9113989, 9337861, 9830063, 9878262

42. phosphatidylinositol 3-phosphate 4-kinase, EC 2.7.1.68
   ATP + 1-phosphatidyl-1D-myo-inositol 3-phosphate(3-) → ADP + H+ + 1-phosphatidyl-1D-myo-inositol 3,4-bisphosphate(5-)  (cytosol)
   Genes: (PI4K2A) or (PI4KA) or (PIP5K1A) or (PIP5K1C) or (PIP5K1B) or (PI4KB)
   Evidence: PMID 10358929, 9211928, 9367159
   Note: NCD FULLR corresponds to acyl/R groups in texts. NJ changed EC from 2.7.1.149 (pail5p) to 2.7.1.68 (pail4p) - NCD

43. phosphatidylinositol 3-phosphate 5-kinase, EC 2.7.1.68
   ATP + 1-phosphatidyl-1D-myo-inositol 3-phosphate(3-) → ADP + H+ + 1-phosphatidyl-1D-myo-inositol 3,5-bisphosphate(5-)  (cytosol)
   Genes: (PIP5K1A) or (PIP5K1C) or (PIP5K1B)
   Evidence: PMID 10358929
   Note: NCD FULLR corresponds to acyl/R groups in texts. NJ changed EC from 2.7.1.149 (pail5p) to 2.7.1.68 (pail4p) - NCD

44. phosphatidylinositol 5-kinase
   ATP + 1-phosphatidyl-1D-myo-inositol(1-) → ADP + H+ + 1-phosphatidyl-1D-myo-inositol 5-phosphate(3-)  (cytosol)
   Genes: (PIP5K1A) or (PIP5K1C) or (PIP5K1B)
   Evidence: PMID 10358929, 9660759

45. phosphatidylinositol phospholipase C, EC 3.1.4.3
   H2O + 1-phosphatidyl-1D-myo-inositol(1-) → H+ + diglyceride + 1D-myo-inositol 1-phosphate(2-)  (cytosol)
   Genes: (PLCB1) or (PLCG2) or (PLCH1) or (PLCD3) or (PLCZ1) or (PLCD4) or (PLCH2) or (PLCG1) or (PLCE1) or (PLCXD2) or (PLCB4) or (PLCB3) or (PLCG1) or (PLCL1) or (PLCB4) or (PLCB2) or (PLCB1) or (PLCD1)
   Evidence: PMID 10702670, 10702683, 10760467, 11022047, 11022048, 11118617, 12117804, 12213492, 12416999, 13333955, 15140260, 1644792, 2167438, 7607669, 7612006, 7633416, 7789993, 7835906, 7849701, 7890667, 8530101, 9345909

46. phosphatidylinositol 4,5-bisphosphate phospholipase C, EC 3.1.4.11
   H2O + phosphatidylinositol 4,5-bisphosphate → H+ + diglyceride + 1D-myo-inositol 1,4,5-trisphosphate(6-)  (cytosol)
   Genes: (PLCB1) or (PLCG2) or (PLCH2) or (PLCD3) or (PLCZ1) or (PLCD4) or (PLCB2) or (PLCG1) or (PLCE1) or (PLCD1) or (PLCB4) or (PLCB3) or (PLCG1) or (PLCL1) or (PLCB4) or (PLCXD2) or (PLCB1) or (PLCH1)
   Evidence: PMID 10702670, 10702683, 10760467, 11022047, 11022048, 11118617, 12117804, 12213492, 12416999, 13333955, 15140260, 1644792, 2167438, 7607669, 7612006, 7633416, 7789993, 7835906, 7849701, 7890667, 8530101, 9345909

47. phosphatidylinositol-3,4,5-trisphosphate 3-phosphatase, nuclear, EC 3.1.3.67
   H2O + 1-phosphatidyl-1D-myo-inositol 3,4,5-trisphosphate(7-) → phosphatidylinositol 4,5-bisphosphate + phosphate  (nucleus)
   Genes: PTEN
   Evidence: PMID 11463863, 12728269

48. phosphatidylinositol 4,5-bisphosphate 3-kinase, nuclear, EC 2.7.1.153
   ATP + phosphatidylinositol 4,5-bisphosphate → H+ + ADP + 1-phosphatidyl-1D-myo-inositol 3,4,5-trisphosphate(7-)  (nucleus)
   Evidence: PMID 12728269

49. phosphatidylinositol-3,4,5-trisphosphate 5-phosphatase, nuclear
   H2O + 1-phosphatidyl-1D-myo-inositol 3,4,5-trisphosphate(7-) → phosphate + 1-phosphatidyl-1D-myo-inositol 3,4-bisphosphate(5-)  (nucleus)
   Evidence: PMID 12728269

50. phosphatidylinositol-3,4-bisphosphate 3-phosphatase, nuclear
   H2O + 1-phosphatidyl-1D-myo-inositol 3,4-bisphosphate(5-) → 1-phosphatidyl-1D-myo-inositol 4-phosphate(3-) + phosphate  (nucleus)
   Evidence: PMID 12728269

51. phosphatidylinositol 4-phosphate 3-kinase, nuclear
   ATP + 1-phosphatidyl-1D-myo-inositol 4-phosphate(3-) → H+ + ADP + 1-phosphatidyl-1D-myo-inositol 3,4-bisphosphate(5-)  (nucleus)
   Evidence: PMID 12728269
   Note: NCD Notice that contrary to some standards in texts, KEGG, etc, the Rtotal group accounts for the whole fatty acyl CoA (so the CHO only accounts for the core backbone), manner in which Rtotal was produced accounts for O and H balances. Formation of the Rtotal group (rxn flux)accounted for mass balance for CoA NJ changed EC from 2.7.1.149 (pail5p) to 2.7.1.68 (pail4p) - NCD

52. phosphatidylinositol-3,4-bisphosphate 4-phosphatase, nuclear
   H2O + 1-phosphatidyl-1D-myo-inositol 3,4-bisphosphate(5-) → phosphate + 1-phosphatidyl-1D-myo-inositol 3-phosphate(3-)  (nucleus)
   Evidence: PMID 12728269

53. phosphatidylinositol-3-phosphate 3-phosphatase, nuclear
   H2O + 1-phosphatidyl-1D-myo-inositol 3-phosphate(3-) → 1-phosphatidyl-1D-myo-inositol(1-) + phosphate  (nucleus)
   Evidence: PMID 12728269
   Note: EC 3.1.3.- NCD

54. phosphatidylinositol 3-kinase, nuclear, EC 2.7.1.137
   ATP + 1-phosphatidyl-1D-myo-inositol(1-) → H+ + ADP + 1-phosphatidyl-1D-myo-inositol 3-phosphate(3-)  (nucleus)
   Evidence: PMID 12728269

55. phosphatidylinositol 3-phosphate 4-kinase, nuclear
   ATP + 1-phosphatidyl-1D-myo-inositol 3-phosphate(3-) → H+ + ADP + 1-phosphatidyl-1D-myo-inositol 3,4-bisphosphate(5-)  (nucleus)
   Evidence: PMID 12728269
   Note: NCD FULLR corresponds to acyl/R groups in texts. NJ changed EC from 2.7.1.149 (pail5p) to 2.7.1.68 (pail4p) - NCD

56. phosphatidylinositol 3,4-bisphosphate 5-kinase, nuclear
   ATP + 1-phosphatidyl-1D-myo-inositol 3,4-bisphosphate(5-) → H+ + ADP + 1-phosphatidyl-1D-myo-inositol 3,4,5-trisphosphate(7-)  (nucleus)
   Evidence: PMID 12728269

57. phosphatidylinositol 4-kinase, nuclear, EC 2.7.1.67
   ATP + 1-phosphatidyl-1D-myo-inositol(1-) → H+ + ADP + 1-phosphatidyl-1D-myo-inositol 4-phosphate(3-)  (nucleus)
   Evidence: PMID 12728269

58. phosphatidylinositol 4-phosphate 5-kinase, nuclear, EC 2.7.1.68
   ATP + 1-phosphatidyl-1D-myo-inositol 4-phosphate(3-) → H+ + ADP + phosphatidylinositol 4,5-bisphosphate  (nucleus)
   Evidence: PMID 12728269
   Note: Notice that contrary to some standards in texts, KEGG, etc, the Rtotal group accounts for the whole fatty acyl CoA (so the CHO only accounts for the core backbone), manner in which Rtotal was produced accounts for O and H balances. Formation of the Rtotal group (rxn flux)accounted for mass balance for CoA NJ changed EC from 2.7.1.149 (pail5p) to 2.7.1.68 (pail4p) - NCD

59. phosphatidylinositol-4,5-bisphosphate 5-phosphatase, nuclear, EC 3.1.3.36
   H2O + phosphatidylinositol 4,5-bisphosphate → 1-phosphatidyl-1D-myo-inositol 4-phosphate(3-) + phosphate  (nucleus)
   Evidence: PMID 12728269

60. phosphatidylinositol 4-phosphate phospholipase C, nucleus
   H2O + 1-phosphatidyl-1D-myo-inositol 4-phosphate(3-) → H+ + diglyceride + (1R,2R,3R,4R,5R,6S)-2,3,5,6-tetrahydroxy-4-(phosphonatooxy)cyclohexyl phosphate  (nucleus)
   Genes: (PLCB1) or (PLCB1)
   Evidence: PMID 10760467, 11118617, 12213492

61. phosphatidylinositol 4,5-bisphosphate phospholipase C, nucleus, EC 3.1.4.11
   H2O + phosphatidylinositol 4,5-bisphosphate → H+ + diglyceride + 1D-myo-inositol 1,4,5-trisphosphate(6-)  (nucleus)
   Genes: (PLCB1) or (PLCB1)
   Evidence: PMID 10760467, 11118617, 12213492, 12728269

62. phosphatidylinositol 5-kinase, nuclear
   ATP + 1-phosphatidyl-1D-myo-inositol(1-) → H+ + ADP + 1-phosphatidyl-1D-myo-inositol 5-phosphate(3-)  (nucleus)
   Evidence: PMID 12728269

63. phosphatidylinositol-5-phosphate 4-kinase, nuclear, EC 2.7.1.149
   ATP + 1-phosphatidyl-1D-myo-inositol 5-phosphate(3-) → H+ + ADP + phosphatidylinositol 4,5-bisphosphate  (nucleus)
   Evidence: PMID 12728269

64. phosphatidylinositol phospholipase C, nucleus, EC 3.1.4.3
   H2O + 1-phosphatidyl-1D-myo-inositol(1-) → H+ + diglyceride + 1D-myo-inositol 1-phosphate(2-)  (nucleus)
   Genes: (PLCB1) or (PLCB1)
   Evidence: PMID 10760467, 11118617, 12213492

Genes: MIOX, IPMK, INPP5D, SYNJ1, INPPL1, INPP5J, INPP5B, INPP5E, INPP5A, INPP1, ITPKA, ITPKC, ITPKB, IMPA1, IMPA2, MTMR1, MTMR2, ISYNA1, INPP4A, INPP4B, PTEN, SYNJ2, PIP5K1A, PIP5K1C, PIP5K1B, PI4K2A, PI4KA, PI4KB, PIK3CB, PIK3R1, PIK3CD, PIK3R3, PIK3R2, PIK3CA, HCST, PIK3CG, PIK3R5, OCRL, PLCB1, PLCG2, PLCH2, PLCD3, PLCZ1, PLCD4, PLCB2, PLCG1, PLCE1, PLCD1, PLCB4, PLCB3, PLCL1, PLCXD2, PLCH1, PIK3C2B, PIK3C2A, PIK3C2G, PIK3C3, IP6K3, IP6K1, IP6K2